# MCAM
Organism: Gallus gallus

Receptors in cell-cell communication lists:
- MCAM: listed by ConnectomeDB2025; PMID 17982057